1-((4-fluorobenzoylamino)ethyl)-4-(7-methoxy-1-naphthyl)piperazine hydrochloride
Rattus norvegicus, Comparative Toxicogenomics Database, MeSH C092824

Interactions in context:
- [1-((4-fluorobenzoylamino)ethyl)-4-(7-methoxy-1-naphthyl)piperazine hydrochloride binds to and results in increased activity of HTR1A protein] which results in decreased susceptibility to 1-(3-chlorophenyl)piperazine (PMID 8539317)
- [1-((4-fluorobenzoylamino)ethyl)-4-(7-methoxy-1-naphthyl)piperazine hydrochloride binds to and results in increased activity of HTR1A protein] which results in decreased susceptibility to Apomorphine (PMID 8539317)
- [1-((4-fluorobenzoylamino)ethyl)-4-(7-methoxy-1-naphthyl)piperazine hydrochloride binds to and results in increased activity of HTR1A protein] which results in decreased susceptibility to Physostigmine (PMID 8539317)
- tertatolol inhibits the reaction [[1-((4-fluorobenzoylamino)ethyl)-4-(7-methoxy-1-naphthyl)piperazine hydrochloride binds to and results in increased activity of HTR1A protein] which results in decreased susceptibility to Apomorphine] (PMID 8539317)
- tertatolol inhibits the reaction [[1-((4-fluorobenzoylamino)ethyl)-4-(7-methoxy-1-naphthyl)piperazine hydrochloride binds to and results in increased activity of HTR1A protein] which results in decreased susceptibility to Physostigmine] (PMID 8539317)
